Reaction: 2 Nitric oxide + Reduced acceptor <-> H2O + Nitrous oxide + Acceptor (SABIO-RK)
Pathways: Metabolic pathways; Microbial metabolism in diverse environments; Nitrogen metabolism
KEGG Reaction: R00294